Glycolysis/gluconeogenesis in an organism that the file does not name
Subsystem of OptFlux repository model iWV1314, a genome-scale metabolic model of an organism that the file does not name. It holds 43 reactions and 40 genes.

1. Pyruvate dehydrogenase complex (r48), EC 1.2.4.1, 2.3.1.12, 1.8.1.4
   NAD(+)_C21H27N7O14P2 + coenzyme A_C21H36N7O16P3S + pyruvate_C3H4O3 → NADH_C21H29N7O14P2 + acetyl-CoA_C23H38N7O17P3S + CO2_CO2  (mitochondria)
   Genes: ((((AO090003000290 and AO090012000948) and AO090124000079) and AO090005000436) and AO090005001450) and AO090011000486

2. NAD-dependent alcohol dehydrogenase (r47), EC 1.1.1.1
   NAD(+)_C21H27N7O14P2 + ethanol_C2H6O ⇌ NADH_C21H29N7O14P2 + acetaldehyde_C2H4O  (mitochondria)
   Genes: AO090003001407

3. NAD-dependent alcohol dehydrogenase (r44), EC 1.1.1.1
   NAD(+)_C21H27N7O14P2 + ethanol_C2H6O ⇌ NADH_C21H29N7O14P2 + acetaldehyde_C2H4O  (mitochondria)
   Genes: AO090005000125

4. NAD-dependent alcohol dehydrogenase (r43), EC 1.1.1.1
   NAD(+)_C21H27N7O14P2 + ethanol_C2H6O ⇌ NADH_C21H29N7O14P2 + acetaldehyde_C2H4O  (mitochondria)
   Genes: AO090009000634

5. NAD-dependent alcohol dehydrogenase (r46), EC 1.1.1.1
   NAD(+)_C21H27N7O14P2 + ethanol_C2H6O ⇌ NADH_C21H29N7O14P2 + acetaldehyde_C2H4O  (mitochondria)
   Genes: AO090038000108

6. NAD-dependent alcohol dehydrogenase (r45), EC 1.1.1.1
   NAD(+)_C21H27N7O14P2 + ethanol_C2H6O ⇌ NADH_C21H29N7O14P2 + acetaldehyde_C2H4O  (mitochondria)
   Genes: AO090012000375

7. NAD-dependent alcohol dehydrogenase (r40), EC 1.1.1.1
   ethanol_C2H6O + NAD(+)_C21H27N7O14P2 ⇌ NADH_C21H29N7O14P2 + acetaldehyde_C2H4O  (cytosol)
   Genes: AO090012000375

8. NAD-dependent alcohol dehydrogenase (r42), EC 1.1.1.1
   ethanol_C2H6O + NAD(+)_C21H27N7O14P2 ⇌ NADH_C21H29N7O14P2 + acetaldehyde_C2H4O  (cytosol)
   Genes: AO090003001407

9. NAD-dependent alcohol dehydrogenase (r41), EC 1.1.1.1
   ethanol_C2H6O + NAD(+)_C21H27N7O14P2 ⇌ NADH_C21H29N7O14P2 + acetaldehyde_C2H4O  (cytosol)
   Genes: AO090038000108

10. NADP-dependent alcohol dehydrogenase (r34), EC 1.1.1.2
   ethanol_C2H6O + NADP(+)_C21H28N7O17P3 ⇌ acetaldehyde_C2H4O + NADPH_C21H30N7O17P3  (cytosol)
   Genes: AO090010000668

11. NADP-dependent alcohol dehydrogenase (r35), EC 1.1.1.2
   ethanol_C2H6O + NADP(+)_C21H28N7O17P3 ⇌ acetaldehyde_C2H4O + NADPH_C21H30N7O17P3  (cytosol)
   Genes: AO090005001358

12. NADP-dependent alcohol dehydrogenase (r36), EC 1.1.1.2
   ethanol_C2H6O + NADP(+)_C21H28N7O17P3 ⇌ acetaldehyde_C2H4O + NADPH_C21H30N7O17P3  (cytosol)
   Genes: AO090023000460

13. NADP-dependent alcohol dehydrogenase (r37), EC 1.1.1.2
   ethanol_C2H6O + NADP(+)_C21H28N7O17P3 ⇌ acetaldehyde_C2H4O + NADPH_C21H30N7O17P3  (cytosol)
   Genes: AO090003000751

14. NAD-dependent alcohol dehydrogenase (r38), EC 1.1.1.1
   ethanol_C2H6O + NAD(+)_C21H27N7O14P2 ⇌ NADH_C21H29N7O14P2 + acetaldehyde_C2H4O  (cytosol)
   Genes: AO090009000634

15. NAD-dependent alcohol dehydrogenase (r39), EC 1.1.1.1
   ethanol_C2H6O + NAD(+)_C21H27N7O14P2 ⇌ NADH_C21H29N7O14P2 + acetaldehyde_C2H4O  (cytosol)
   Genes: AO090005000125

16. Glyceraldehyde-3-phosphate dehydrogenase (r23), EC 1.2.1.12
   phosphate_H3O4P + D-glyceraldehyde 3-phosphate_C3H7O6P + NAD(+)_C21H27N7O14P2 ⇌ NADH_C21H29N7O14P2 + 3-phospho-D-glyceroyl phosphate_C3H8O10P2  (cytosol)
   Genes: AO090020000265

17. Glyceraldehyde-3-phosphate dehydrogenase (r24), EC 1.2.1.12
   phosphate_H3O4P + D-glyceraldehyde 3-phosphate_C3H7O6P + NAD(+)_C21H27N7O14P2 ⇌ NADH_C21H29N7O14P2 + 3-phospho-D-glyceroyl phosphate_C3H8O10P2  (cytosol)
   Genes: AO090011000414

18. Glyceraldehyde-3-phosphate dehydrogenase (r22), EC 1.2.1.12
   phosphate_H3O4P + D-glyceraldehyde 3-phosphate_C3H7O6P + NAD(+)_C21H27N7O14P2 ⇌ NADH_C21H29N7O14P2 + 3-phospho-D-glyceroyl phosphate_C3H8O10P2  (cytosol)
   Genes: AO090003001322

19. Phosphoglycerate kinase (r25), EC 2.7.2.3
   ADP_C10H15N5O10P2 + 3-phospho-D-glyceroyl phosphate_C3H8O10P2 ⇌ ATP_C10H16N5O13P3 + 3-phospho-D-glycerate_C3H7O7P  (cytosol)
   Genes: AO090038000395

20. Phosphoglycerate mutase (r27), EC 5.4.2.1
   3-phospho-D-glycerate_C3H7O7P ⇌ 2-phospho-D-glycerate_C3H7O7P  (cytosol)
   Genes: AO090120000145

21. Enolase (r30), EC 4.2.1.11
   2-phospho-D-glycerate_C3H7O7P ⇌ H2O_H2O + phosphoenolpyruvate_C3H5O6P  (cytosol)
   Genes: AO090003000055

22. Glucose-6-phosphatase (r12), EC 3.1.3.9
   H2O_H2O + alpha-D-glucose 6-phosphate_C6H13O9P → phosphate_H3O4P + alpha-D-glucose_C6H12O6  (cytosol)
   Genes: AO090113000120

23. Hexokinase (r10), EC 2.7.1.1
   alpha-D-glucose_C6H12O6 + ATP_C10H16N5O13P3 → ADP_C10H15N5O10P2 + alpha-D-glucose 6-phosphate_C6H13O9P  (cytosol)
   Genes: AO090005000003

24. Pyruvate kinase (r31), EC 2.7.1.40
   phosphoenolpyruvate_C3H5O6P + ADP_C10H15N5O10P2 → pyruvate_C3H4O3 + ATP_C10H16N5O13P3  (cytosol)
   Genes: AO090005001556

25. Glucokinase (r11), EC 2.7.1.2
   ATP_C10H16N5O13P3 + beta-D-glucose_C6H12O6 → beta-D-glucose 6-phosphate_C6H13O9P + ADP_C10H15N5O10P2  (cytosol)
   Genes: AO090120000109

26. Glucose-6-phosphatase (r13), EC 3.1.3.9
   H2O_H2O + beta-D-glucose 6-phosphate_C6H13O9P → phosphate_H3O4P + beta-D-glucose_C6H12O6  (cytosol)
   Genes: AO090113000120

27. Glucose-6-phosphate isomerase (r15), EC 5.3.1.9
   beta-D-glucose 6-phosphate_C6H13O9P ⇌ beta-D-fructofuranose 6-phosphate_C6H13O9P  (cytosol)
   Genes: AO090011000659

28. Glucose-6-phosphate isomerase (r14), EC 5.3.1.9
   alpha-D-glucose 6-phosphate_C6H13O9P ⇌ beta-D-fructofuranose 6-phosphate_C6H13O9P  (cytosol)
   Genes: AO090011000659

29. Phosphofructokinase (r17), EC 2.7.1.11
   ATP_C10H16N5O13P3 + beta-D-fructofuranose 6-phosphate_C6H13O9P → beta-D-fructofuranose 1,6-bisphosphate_C6H14O12P2 + ADP_C10H15N5O10P2  (cytosol)
   Genes: AO090003001390

30. Fructose-bisphosphate aldolase (r18), EC 4.1.2.13
   beta-D-fructofuranose 1,6-bisphosphate_C6H14O12P2 ⇌ glycerone phosphate_C3H7O6P + D-glyceraldehyde 3-phosphate_C3H7O6P  (cytosol)
   Genes: AO090003000725

31. Fructose-bisphosphate aldolase (r19), EC 4.1.2.13
   beta-D-fructofuranose 1,6-bisphosphate_C6H14O12P2 ⇌ glycerone phosphate_C3H7O6P + D-glyceraldehyde 3-phosphate_C3H7O6P  (cytosol)
   Genes: AO090010000514

32. Triosephosphate isomerase (r20), EC 5.3.1.1
   glycerone phosphate_C3H7O6P ⇌ D-glyceraldehyde 3-phosphate_C3H7O6P  (cytosol)
   Genes: AO090026000543

33. Triosephosphate isomerase (r21), EC 5.3.1.1
   glycerone phosphate_C3H7O6P ⇌ D-glyceraldehyde 3-phosphate_C3H7O6P  (cytosol)
   Genes: AO090120000493

34. Fructose-1,6-bisphosphatase (r32), EC 3.1.3.11
   H2O_H2O + beta-D-fructofuranose 1,6-bisphosphate_C6H14O12P2 → phosphate_H3O4P + beta-D-fructofuranose 6-phosphate_C6H13O9P  (cytosol)
   Genes: AO090003001089

35. Glucose-6-phosphate isomerase (r16), EC 5.3.1.9
   alpha-D-glucose 6-phosphate_C6H13O9P ⇌ beta-D-glucose 6-phosphate_C6H13O9P  (cytosol)
   Genes: AO090011000659

36. Phosphoenolpyruvate carboxykinase (ATP) (r33), EC 4.1.1.49
   ATP_C10H16N5O13P3 + oxaloacetate_C4H4O5 → phosphoenolpyruvate_C3H5O6P + ADP_C10H15N5O10P2 + CO2_CO2  (cytosol)
   Genes: AO090003000174

37. Hexokinase (r6), EC 2.7.1.1
   alpha-D-glucose_C6H12O6 + ATP_C10H16N5O13P3 → ADP_C10H15N5O10P2 + alpha-D-glucose 6-phosphate_C6H13O9P  (cytosol)
   Genes: AO090001000710

38. Hexokinase (r7), EC 2.7.1.1
   alpha-D-glucose_C6H12O6 + ATP_C10H16N5O13P3 → ADP_C10H15N5O10P2 + alpha-D-glucose 6-phosphate_C6H13O9P  (cytosol)
   Genes: AO090005000083

39. Hexokinase (r8), EC 2.7.1.1
   alpha-D-glucose_C6H12O6 + ATP_C10H16N5O13P3 → ADP_C10H15N5O10P2 + alpha-D-glucose 6-phosphate_C6H13O9P  (cytosol)
   Genes: AO090012000259

40. Hexokinase (r9), EC 2.7.1.1
   alpha-D-glucose_C6H12O6 + ATP_C10H16N5O13P3 → ADP_C10H15N5O10P2 + alpha-D-glucose 6-phosphate_C6H13O9P  (cytosol)
   Genes: AO090003001508

41. Phosphoglycerate mutase (r28), EC 5.4.2.1
   3-phospho-D-glycerate_C3H7O7P ⇌ 2-phospho-D-glycerate_C3H7O7P  (cytosol)
   Genes: AO090011000152

42. Phosphoglycerate mutase (r26), EC 5.4.2.1
   3-phospho-D-glycerate_C3H7O7P ⇌ 2-phospho-D-glycerate_C3H7O7P  (cytosol)
   Genes: AO090005001300

43. Phosphoglycerate mutase (r29), EC 5.4.2.1
   3-phospho-D-glycerate_C3H7O7P ⇌ 2-phospho-D-glycerate_C3H7O7P  (cytosol)
   Genes: ZY077820